Immune system activation pathway following injury
Immune response to traumatic injury: harmony and discordance of immune system homeostasis. Akinori Osuka, et al. Acute Med Surg. 2014 Apr;1(2):63-69. PMC5997205, F1

Immune system activation pathway following injury. The inflammasome is a large multiprotein complex that plays a key role in innate immunity by participating in the production of pro‐inflammatory cytokines such as interleukin (IL)‐1β and IL‐18. They are both produced as inactive precursors, pro‐IL‐1β and pro‐IL‐18, and share a common maturation mechanism that requires activated caspase‐1. The inflammasomes sense damage‐associated molecular patterns including pathogen‐associated molecular patterns (PAMPs) and the host‐derived signals known as alarmins. Cell death induced by inflammasome activation is known as pyroptosis. Alarmins also stimulate Toll‐like receptors (TLRs), which produce IL‐6 and tumor necrosis factor (TNF)‐α in response to injury. NF‐κB, nuclear factor‐κB.

Possible Homo sapiens genes, matched automatically to the figure's text: IL18, TLR9, IL13, TLR8, TLR2, TLR5, TLR10, TNF, TLR1, TLR4, TLR6, TLR7, TLR3, IL6
